A KEGG ortholog group

## Pathways
* Adrenergic signaling in cardiomyocytes (map04261)

## Functional classification
* KEGG Orthology (KO) > Brite Hierarchies > Protein families: signaling and cellular processes > Ion channels
* Ion channels > Voltage-gated cation channels > Sodium channel, voltage-gated (Nav)

Name of this ortholog: voltage-gated sodium channel type VII alpha
KEGG ortholog K04839
Symbol: SCN7A, SCN6A

## Genes in model organisms
* Homo sapiens (human): SCN7A
* Mus musculus (house mouse): Scn7a
* Rattus norvegicus (rat): Scn7a

## Cross-references
* GO: 0005248
* TC: 1.A.1.10

## References
* Shimizu H et al. Glial Nax channels control lactate signaling to neurons for brain [Na+] sensing. Neuron 54:59-72 (2007) doi:10.1016/j.neuron.2007.03.014
